Cezanne deubiquitinated IGF-1R and regulated IGF-1R signaling pathways
Cezanne contributes to cancer progression by playing a key role in the deubiquitination of IGF-1R. Xiaowei Chen, et al. Am J Cancer Res. 2020;10(12):4342-4356. PMC7783759, F7

Cezanne deubiquitinated IGF-1R and regulated IGF-1R signaling pathways. Cezanne directly targeted IGF-1R by deubiquitination and stabilization. This leaded to activation of downstream AKT and JNK, which bolstered tumor cell growth. These findings revealed Cezanne as a regulator of tumor cell proliferation via IGF-1R signaling pathway and a potential target for NSCLC therapy.

Text mining of the figure suggests these Homo sapiens genes: IGF1, IRS1, IGF1R, ELK1, ATF2
